Fut7 (MGI:MGI:107692)
Organism: Mus musculus
Type: Gene Ontology causal activity model

Annotated activities:
- Fut7 acts causally upstream of or within CD4-positive, CD25-positive, alpha-beta regulatory T cell differentiation (results in acquisition of features of induced T-regulatory cell) [mutant phenotype: PMID 18573908]
- Fut7 acts causally upstream of or within leukocyte migration involved in immune response (results in movement of induced T-regulatory cell) [mutant phenotype: PMID 18573908]